Reaction: Cerivastatin-M24 [side 1] = Cerivastatin-M24 [side 2]
Mass and charge balanced. Transport between compartments.
Compounds:
- Cerivastatin-M24 (MNXM744669; biggM:crvsm24), C24H29FNNaO6, charge 0, SMILES CC(C)C1=C(/C=C/C(O)CC(O)C(=O)O[Na])C(C2=CC=C(F)C=C2)=C(CO)C(C(C)CO)=N1

The same reaction in each source database:
- BiGG: Cerivastatin-M24 [cytosol] = Cerivastatin-M24 [endoplasmic reticulum]
- BiGG: Cerivastatin-M24 [extracellular] = Cerivastatin-M24 [cytosol]
- BiGG: Cerivastatin-M24 [model boundary] = Cerivastatin-M24 [extracellular]

Names: Exit of cerivastatin-M24 into hepatic vein; Exchange reaction for cerivastatin-M24 in hepatic vein

Source identifiers: BiGG CRVSM24itr, BiGG CRVSM24tev, BiGG EX_crvsm24_e
MetaNetX MNXR155380
